1beta-hydroxy-5-epiaristolochene (cpd24531) in ModelSEED biochemistry

formula C15H24O, charge 0, mass 220.0; SMILES C=C(C)[C@@H]1CC=C2[C@H](O)CC[C@@H](C)[C@@]2(C)C1; InChIKey NJWPLFBOSCSZFA-QHSBEEBCSA-N

Synonyms: 1beta-hydroxyepiaristolochene; 3-deoxy-capsidiol; 3-deoxycapsidiol

MetaCyc CPD-4663

Formed in:
- NADPH + O2 + H+ + 5-Epiaristolochene => H2O + NADP + 1beta-hydroxy-5-epiaristolochene (rxn24012, EC 1.14.13.-)
- O2 + 5-Epiaristolochene + Reduced flavin <=> H2O + H+ + Flavin + 1beta-hydroxy-5-epiaristolochene (rxn45318)
Consumed in:
- NADPH + O2 + H+ + 1beta-hydroxy-5-epiaristolochene => H2O + NADP + Capsidiol (rxn24014)
- O2 + Reduced flavin + 1beta-hydroxy-5-epiaristolochene <=> H2O + H+ + Capsidiol + Flavin (rxn40651)